Proteomic Analysis of Growth Phase-Dependent Expression of Legionella pneumophila Proteins Which Involves Regulation of Bacterial Virulence Traits
Proteomic Analysis of Growth Phase-Dependent Expression of Legionella pneumophila Proteins Which Involves Regulation of Bacterial Virulence Traits. Tsuyoshi Hayashi, et al. PLoS One. 2010;5(7):e11718. PMC2908689, F2

Metabolic pathways of L. pneumophila related to our results were constructed based on the KEGG (Kyoto Encyclopedia of Genes and Genomes) pathway database. Some of the identified enzymes are involved in Glycolysis, the TCA cycle, the Synthesis and degradation of ketone bodies, and PHB biogenesis. Eleven identified enzymes are shown in underlined boldface and the reaction steps that they catalyze are shown by black arrows. The numbers in parentheses correspond to the spot numbers in 2D-DIGE gel images of and the list of identified proteins in .

Automatic matches of the figure's words to Homo sapiens gene names (unchecked): PLXNA3, AZIN2
